Reaction: ApoB100 (MNXM1092066) + ApoE (MNXM1092070) + 8 cholesterol (MNXM726122) + 8 Triacylglycerol (homo sapiens) (MNXM9170) = 2 Intermediate Density Lipoprotein (MNXM1093229)
Not balanced or not checked.

The same reaction in each source database:
- BiGG: Intermediate Density Lipoprotein = 4 Chsterol c + 4 Triacylglycerol (homo sapiens) + 0.5 ApoB100 + 0.5 ApoE

Names: Formation of IDL

Source identifiers: BiGG IDL_HSSYN
MetaNetX MNXR158979
